Automatic matches of the figure's words to Homo sapiens gene names (unchecked): HT, PPARA, STAT3, JAK2, H1-2

Caption: AGE-RAGE pathway in DM treatment using curcumin
Paper: Unraveling the Systems Biology of Curcumin: A Mini-review of its Anti-diabetic Potential through Network Pharmacology. Miah Roney, et al. Cell Biochem Biophys. 2025 Sep 10;84(1). PMC12967660, F4
Pathway figure: Unraveling the Systems Biology of Curcumin: A Mini-review of its Anti-diabetic Potential through Network Pharmacology
